Pathway: glycerophospholipid metabolism
Organism: Staphylococcus aureus (strain JH1)

Class: Membrane lipid metabolism

Member: Glycerol-3-phosphate dehydrogenase [NAD(P)+], gene gpsA (SaurJH1_1561), UniProt A6U1U2, EC 1.1.1.94
  dihydroxyacetone phosphate + NADH + H(+) => sn-glycerol 3-phosphate + NAD(+) [RHEA:11092]
  dihydroxyacetone phosphate + NADPH + H(+) => sn-glycerol 3-phosphate + NADP(+) [RHEA:11096]
  Location: Cytoplasm
  Function: Catalyzes the reduction of the glycolytic intermediate dihydroxyacetone phosphate (DHAP) to sn-glycerol 3-phosphate (G3P), the key precursor for phospholipid synthesis.
  Evidence for the pathway: by sequence model
Member: Heptaprenylglyceryl phosphate synthase, gene pcrB (SaurJH1_1995), UniProt A6U311, EC 2.5.1.n9
  sn-glycerol 1-phosphate + all-trans-heptaprenyl diphosphate = 3-heptaprenyl-sn-glycero-1-phosphate + diphosphate [RHEA:33495]
  Cofactors: Mg(2+)
  Function: Prenyltransferase that catalyzes in vivo the transfer of the heptaprenyl moiety of heptaprenyl pyrophosphate (HepPP; 35 carbon atoms) to the C3 hydroxyl of sn-glycerol-1-phosphate (G1P), producing heptaprenylglyceryl phosphate (HepGP). This reaction is an ether-bond-formation step in the biosynthesis of archaea-type G1P-based membrane lipids found in Bacillales.
  Evidence for the pathway: by sequence model
